2,3-dichloro-5-methyl-muconate (cpd22843) in ModelSEED biochemistry

formula C7H4Cl2O4, charge -2, mass 224.0; SMILES C/C(=C/C(Cl)=C(/Cl)C(=O)[O-])C(=O)[O-]; InChIKey CSFMAYVOTFCDTC-LDIADDGTSA-L

MetaCyc CPD-10841

Formed in:
- O2 + 3,4-dichloro-6-methylcatechol => 2 H+ + 2,3-dichloro-5-methyl-muconate (rxn20855)
- 2-chloro-2-(2-chloro-4-methyl-5-oxofuran-2-yl)acetate => H+ + 2,3-dichloro-5-methyl-muconate (rxn43905)
Consumed in:
- 2,3-dichloro-5-methyl-muconate <=> Cl- + 5-chloro-2-methyl-dienelactone (rxn20857)